2,3-dimethyl-6-phytyl-1,4-benzoquinone (cpd29943) in ModelSEED biochemistry

Formed in:
- S-Adenosyl-L-methionine + 2-methyl-6-phytyl-1,4-benzoquinone <=> S-Adenosyl-homocysteine + H+ + 2,3-dimethyl-6-phytyl-1,4-benzoquinone (rxn33767, EC 2.1.1.-)
Consumed in:
- 2,3-dimethyl-6-phytyl-1,4-benzoquinone <=> gamma-Tocopherol (rxn33538)